Pathway figure: Genistein promotes M1 macrophage apoptosis and reduces inflammatory response by disrupting miR-21/TIPE2 pathway
Paper: Genistein promotes M1 macrophage apoptosis and reduces inflammatory response by disrupting miR-21/TIPE2 pathway. Li Cong, et al. Saudi Pharm J. 2022 Jul;30(7):934-945. PMC9315303, F7
Candidate Homo sapiens genes, from OCR of the figure and alias matching: VMP1, MYD88, TLR4
Candidate Mus musculus genes, from OCR of the figure and alias matching: oh, Vmp1, Myd88

Caption: Working model for genistein promotes M1 macrophage apoptosis and reduces inflammatory response in LPS-induced cardiovascular injury. Genistein regulates NF-κB/miR-21/TIPE2 signaling pathway, which on the one hand leads to inhibition of downstream AKT phosphorylation and promotes apoptosis of M1 macrophages, and on the other hand down-regulates TRIF and MyD88 expressions to reduce inflammation. As a result, it can resist LPS-induced cardiovascular injury.
